Pathway: phospholipid metabolism
Organism: Aliivibrio salmonicida (strain LFI1238) (Vibrio salmonicida (strain LFI1238))

Class: Lipid metabolism

Member: Phosphate acyltransferase, gene plsX (VSAL_I2238), UniProt B6EIZ7, EC 2.3.1.274
  a fatty acyl-[ACP] + phosphate = an acyl phosphate + holo-[ACP] [RHEA:42292]
  Location: Cytoplasm
  Evidence for the pathway: by sequence model
Member: Glycerol-3-phosphate acyltransferase, gene plsY (VSAL_I2693), UniProt B6EM14, EC 2.3.1.275
  an acyl phosphate + sn-glycerol 3-phosphate = a 1-acyl-sn-glycero-3-phosphate + phosphate [RHEA:34075]
  Location: Cell inner membrane; Multi-pass membrane protein
  Function: Catalyzes the transfer of an acyl group from acyl-phosphate (acyl-PO(4)) to glycerol-3-phosphate (G3P) to form lysophosphatidic acid (LPA). This enzyme utilizes acyl-phosphate as fatty acyl donor, but not acyl-CoA or acyl-ACP.
  Evidence for the pathway: by sequence model
